Source: MetaCyc pathway diagram

Processes:
1. NADPH + H+ + 3-dehydro-4-methylzymosterol => NADP+ + 4α-methyl-zymosterol
   catalysed by: 3-keto sterol reductase [endoplasmic reticulum lumen]; 3-keto-steroid reductase [endoplasmic reticulum membrane]
2. 4α-methyl-zymosterol + 2 H+ + O2 + 2 a ferrocytochrome b5 => 2 a ferricytochrome b5 + H2O + 4α-hydroxymethyl-5α-cholesta-8,24-dien-3β-ol
   catalysed by: C-4 methyl sterol oxidase; C-4 methyl sterol oxidase [endoplasmic reticulum membrane]
3. 2 H+ + O2 + 4α-hydroxymethyl-5α-cholesta-8,24-dien-3β-ol + 2 a ferrocytochrome b5 => 2 H2O + 2 a ferricytochrome b5 + 4α-formyl-5α-cholesta-8,24-dien-3β-ol
   catalysed by: C-4 methyl sterol oxidase; C-4 methyl sterol oxidase [endoplasmic reticulum membrane]
4. 2 a ferrocytochrome b5 + H+ + 4α-formyl-5α-cholesta-8,24-dien-3β-ol + O2 => H2O + 4α-carboxy-5α-cholesta-8,24-dien-3β-ol + 2 a ferricytochrome b5
   catalysed by: C-4 methyl sterol oxidase [endoplasmic reticulum membrane]; C-4 methyl sterol oxidase
5. 4α-carboxy-5α-cholesta-8,24-dien-3β-ol + NAD(P)+ => CO2 + zymosterone + NAD(P)H
   catalysed by: H105e3; C-3 sterol dehydrogenase [endoplasmic reticulum lumen]
6. H+ + NADPH + zymosterone => NADP+ + zymosterol
   catalysed by: 3-keto sterol reductase [endoplasmic reticulum lumen]; 3-keto-steroid reductase [endoplasmic reticulum membrane]
7. zymosterol + SAM => SAH + H+ + fecosterol
   catalysed by: SAM:C-24 sterol methyltransferase
8. fecosterol => episterol
   catalysed by: C-8 sterol isomerase
9. 2 a ferrocytochrome b5 + 2 H+ + O2 + episterol => 2 a ferricytochrome b5 + 2 H2O + ergosta-5,7,24(28)-trien-3β-ol
   catalysed by: sterol C-5 desaturase; C-5 sterol desaturase; DWF7
10. ergosta-5,7,24(28)-trien-3β-ol + a reduced [NADPH-hemoprotein reductase] + O2 => an oxidized [NADPH-hemoprotein reductase] + 2 H2O + ergosta-5,7,22,24(28)-tetraen-3-β-ol
   catalysed by: sterol C-22 desaturase (inhibited by CO)
11. NADPH + H+ + ergosta-5,7,22,24(28)-tetraen-3-β-ol => ergosterol + NADP+
   catalysed by: Erg4p [endoplasmic reticulum lumen]
12. 2 acetyl-CoA <=> coenzyme A + acetoacetyl-CoA
   catalysed by: acetyl-CoA C-acetyltransferase; acetoacetyl-CoA thiolase; PhaA; AtoB (inhibited by acetoacetyl-CoA); mitochondrial acetyl-CoA acetyltransferase (needs or is activated by Na+ [mitochondrial matrix], K+ [mitochondrial matrix]); BktB; acetyl-CoA acetyltransferase; cytosolic acetyl-CoA acetyltransferase; Erg10; MvaE (inhibited by coenzyme A); PhbA; Thl (inhibited by coenzyme A, butanoyl-CoA, iodoacetamide, ATP, 5,5'-dithio-bis-2-nitrobenzoate)
13. acetoacetyl-CoA + acetyl-CoA + H2O => HMG-CoA + coenzyme A + H+
   catalysed by: MvaS; hydroxymethylglutaryl CoA synthase; mitochondrial hydroxymethylglutaryl-CoA synthase; hydroxymethylglutaryl-CoA synthase; hydroxymethyl glutaryl-CoA synthase
14. HMG-CoA + 2 H+ + 2 NADPH <=> (R)-mevalonate + 2 NADP+ + coenzyme A
   catalysed by: Hmg2 [membrane] (inhibited by ergosterol [membrane]); 3-hydroxy-3-methylglutaryl coenzyme A reductase; Hmg1 [membrane] (inhibited by ergosterol [membrane]); HmgA; 3-hydroxy-3-methylglutaryl-coenzyme A reductase (inhibited by cholesterol [endoplasmic reticulum membrane]); MvaE (inhibited by fluvastatin)
15. ATP + (R)-mevalonate <=> H+ + (R)-mevalonate 5-phosphate + ADP
   catalysed by: mevalonate kinase; Mvk; Erg12; mevalonate kinase (needs or is activated by (2E,6E)-farnesyl diphosphate) (inhibited by geranyl diphosphate)
16. (R)-mevalonate 5-phosphate + ATP <=> (R)-mevalonate diphosphate + ADP
   catalysed by: phosphomevalonate kinase; PMKASE [peroxisomal matrix]; Erg8 [cytoplasm]
17. ATP + (R)-mevalonate diphosphate => ADP + CO2 + phosphate + IPP
   catalysed by: Erg19; mevalonate diphosphate decarboxylase; diphosphomevalonate decarboxylase (inhibited by diphosphoglycolyl proline)
18. IPP <=> DMAPP
   catalysed by: Fni; isopentenyl-diphosphate delta-isomerase 2 [peroxisome]; isopentenyl pyrophosphate isomerase [chromoplast]; isopentenyl diphosphate isomerase; isopentenyl-diphosphate delta-isomerase 1 [peroxisome] (needs or is activated by Mg2+ [peroxisome]); Idi1 [cytoplasm]; Idi (needs or is activated by Mg2+, Zn2+) (inhibited by iodoacetamide, bromohydrin of isopentenyl pyrophosphate)
19. DMAPP + IPP <=> diphosphate + geranyl diphosphate
   catalysed by: farnesyl pyrophosphate synthase; geranylpyrophosphate synthase [chloroplast]; geranyl diphosphate synthase; geranylgeranyl diphosphate synthase; IdsA (needs or is activated by Mn2+, Mg2+); ω,E,E-farnesyl diphosphate synthase / dimethylallyltranstransferase; stellata-2,6,19-triene synthase; farnesyl diphosphate synthase; geranyl diphosphate synthase / myrcene synthase; GPPS (geranyl pyrophosphate synthase, small subunit, geranyl pyrophosphate synthase, large subunit) (inhibited by risedronate, pamidronate, herbicide 14A, zoledronate, alendronate, minodronate); Erg20; E-farnesyl diphosphate synthase; IspA (needs or is activated by Mg2+) (inhibited by iodoacetamide); geranyl diphosphate synthase (GPPS.SSU, GPPS.LSU)
20. geranyl diphosphate + IPP <=> (2E,6E)-farnesyl diphosphate + diphosphate
   catalysed by: ω,E,E-farnesyl diphosphate synthase; Erg20; Rv3398c; farnesyl diphosphate synthase; stellata-2,6,19-triene synthase; E-farnesyl diphosphate synthase; IspA (needs or is activated by Mg2+) (inhibited by iodoacetamide); phomopsene synthase; geranylgeranyl diphosphate synthase; IdsA (needs or is activated by Mn2+, Mg2+); ω,E,E-farnesyl diphosphate synthase / dimethylallyltranstransferase
21. 2 (2E,6E)-farnesyl diphosphate + NAD(P)H + H+ => NAD(P)+ + squalene + 2 diphosphate
   catalysed by: SQS1 [endoplasmic reticulum]; lycopaoctaene synthase; SQS [endoplasmic reticulum]; squalene synthase; squalene synthetase
22. squalene + O2 + a reduced [NADPH-hemoprotein reductase] => H2O + an oxidized [NADPH-hemoprotein reductase] + (3S)-2,3-epoxy-2,3-dihydrosqualene
   catalysed by: squalene monooxygenase [endoplasmic reticulum] (needs or is activated by FAD [endoplasmic reticulum]) (inhibited by selenite [endoplasmic reticulum], tellurite [endoplasmic reticulum]); squalene monooxygenase (needs or is activated by FAD, NADPH) (inhibited by terbinafine); squalene monooxygenase; squalene epoxidase
23. (3S)-2,3-epoxy-2,3-dihydrosqualene => lanosterol
   catalysed by: lanosterol synthase [endoplasmic reticulum] (inhibited by Ro 48-8701 [endoplasmic reticulum]); 2,3-oxidosqualene-lanosterol cyclase [mitochondrial membrane part]; Osc
24. 2 H+ + lanosterol + 3 NADPH + 3 O2 => 3 NADP+ + 4,4-dimethyl-cholesta-8,14,24-trienol + 4 H2O + formate
   catalysed by: CYPL1 [endoplasmic reticulum]; cytochrome P450 51 [plasma membrane] (inhibited by ketoconazole [plasma membrane], buthiobate [plasma membrane])
25. NADPH + H+ + 4,4-dimethyl-cholesta-8,14,24-trienol => 4,4-dimethylzymosterol + NADP+
   catalysed by: LMN2R [nuclear inner membrane] (inhibited by cis-fenpropimorph [nuclear inner membrane], 2,6-dimethyl-4-tridecyl-morpholine [nuclear inner membrane]); C-14 sterol reductase (inhibited by fenpropimorph)
26. 4,4-dimethylzymosterol + 2 a ferrocytochrome b5 + O2 + 2 H+ => H2O + 2 a ferricytochrome b5 + 4α-hydroxymethyl-4β-methyl-5α-cholesta-8,24-dien-3β-ol
   catalysed by: C-4 methyl sterol oxidase; C-4 methyl sterol oxidase [endoplasmic reticulum membrane]
27. 2 H+ + 4α-hydroxymethyl-4β-methyl-5α-cholesta-8,24-dien-3β-ol + 2 a ferrocytochrome b5 + O2 => 2 a ferricytochrome b5 + 4α-formyl-4β-methyl-5α-cholesta-8,24-dien-3β-ol + 2 H2O
   catalysed by: C-4 methyl sterol oxidase [endoplasmic reticulum membrane]; C-4 methyl sterol oxidase
28. 4α-formyl-4β-methyl-5α-cholesta-8,24-dien-3β-ol + H+ + 2 a ferrocytochrome b5 + O2 => H2O + 4α-carboxy-4β-methyl-5α-cholesta-8,24-dien-3β-ol + 2 a ferricytochrome b5
   catalysed by: C-4 methyl sterol oxidase [endoplasmic reticulum membrane]; C-4 methyl sterol oxidase
29. 3-dehydro-4-methylzymosterol + CO2 + NAD(P)H => NAD(P)+ + 4α-carboxy-4β-methyl-5α-cholesta-8,24-dien-3β-ol
   catalysed by: 3β-hydroxysteroid dehydrogenase/C4-decarboxylase; H105e3; C-3 sterol dehydrogenase [endoplasmic reticulum lumen]

The pathway described above is: superpathway of ergosterol biosynthesis I

Identifier: ERGOSTEROL-SYN-PWY
